Pex2 (MGI:MGI:107486)
GO-CAM causal activity model. Organism: Mus musculus.

Annotated activities:
- Pex2 acts causally upstream of or within neuron migration [mutant phenotype: PMID 12746876]
- Pex2 acts causally upstream of or within cholesterol homeostasis [mutant phenotype: PMID 14673138]
- Pex2 acts causally upstream of or within nervous system development [mutant phenotype: PMID 12746876]
- Pex2 acts causally upstream of or within bile acid biosynthetic process [mutant phenotype: PMID 14673138]
- Pex2 acts causally upstream of or within regulation of cholesterol biosynthetic process [mutant phenotype: PMID 14673138]